Pathway figure: Exosome secretion in a cancer cell model
Paper: Exosomes: an overview of biogenesis, composition and role in ovarian cancer. Allison Beach, et al. J Ovarian Res. 2014;7:14-14. PMC3932023, Figure 2
Automatic matches of the figure's words to Homo sapiens gene names (unchecked): RAB27A, RAB27B, RAB2B, RAB9A, RAB5A, RAB13

Caption: Schematic of exosome secretion in a cancer cell model. Exosomes are secreted via a constitutive pathway involving the Trans-Golgi Network and/or inducible pathways, which can be activated by p53 and other stimuli such as Rab proteins. Reproduced from Henderson and Azorsa (19).
